Pathway: Other glycan degradation
KEGG reference pathway map00511
Class: Metabolism > Glycan biosynthesis and metabolism

Orthologs on the map
* sialidase-1 (NEU1, K01186) [EC 3.2.1.18]: human NEU1
* beta-galactosidase (lacZ, K01190) [EC 3.2.1.23]: E. coli lacZ
* alpha-mannosidase (MAN2C1, K01191) [EC 3.2.1.24]: human MAN2C1; budding yeast AMS1
* beta-mannosidase (MANBA, manB, K01192) [EC 3.2.1.25]: human MANBA
* glucosylceramidase (GBA, srfJ, K01201) [EC 3.2.1.45]: human GBA1
* alpha-L-fucosidase (FUCA, K01206) [EC 3.2.1.51]: human FUCA1, FUCA2
* mannosyl-glycoprotein endo-beta-N-acetylglucosaminidase (ENGASE, K01227) [EC 3.2.1.96]: human ENGASE
* N4-(beta-N-acetylglucosaminyl)-L-asparaginase (AGA, aspG, K01444) [EC 3.5.1.26]: human AGA
* evolved beta-galactosidase subunit alpha (ebgA, K12111) [EC 3.2.1.23]: E. coli ebgA
* evolved beta-galactosidase subunit beta (ebgC, K12112): E. coli ebgC
* beta-galactosidase (GLB1, ELNR1, K12309) [EC 3.2.1.23]: human GLB1
* lysosomal alpha-mannosidase (MAN2B1, LAMAN, K12311) [EC 3.2.1.24]: human MAN2B1
* epididymis-specific alpha-mannosidase (MAN2B2, K12312) [EC 3.2.1.24]: human MAN2B2
* sialidase-2/3/4 (NEU2_3_4, K12357) [EC 3.2.1.18]: human NEU3, NEU4, NEU2
* hexosaminidase (HEXA_B, K12373) [EC 3.2.1.52]: human HEXA, HEXB
* bifunctional autolysin (atl, K13714) [EC 3.5.1.28, 3.2.1.96]
* hexosaminidase (HEX, K14459) [EC 3.2.1.52]: human HEXD
* alpha-L-fucosidase 2 (AXY8, FUC95A, K15923) [EC 3.2.1.51]
* non-lysosomal glucosylceramidase (GBA2, K17108) [EC 3.2.1.45]: human GBA2
* beta-hexosaminidase Fdl (FDL, K20730) [EC 3.2.1.52]
* sialidase (nanH, K23550) [EC 3.2.1.18]
* mannosyl-glycoprotein endo-beta-N-acetylglucosaminidase (lytD, lytB, K23989) [EC 3.2.1.96]

Related pathways
* N-Glycan biosynthesis (map00510)
* Glycosphingolipid biosynthesis - ganglio series (map00604)
